Erbb2ip: innate immunity interactions
Curated in InnateDB. Organism: Mus musculus.

APC physically interacts with Erbb2ip (physical interaction). anti tag coimmunoprecipitation, kidney cell line, PMID 17100642
CTNNB1 physically interacts with Erbb2ip (physical interaction). anti tag coimmunoprecipitation, kidney cell line, PMID 17100642
ERBB2 physically interacts with Erbb2ip (physical interaction). anti tag coimmunoprecipitation, kidney cell line, PMID 17100642
Erbb2ip physically interacts with Dlg4 (physical interaction). anti tag coimmunoprecipitation, kidney cell line, PMID 11279080
REL physically interacts with Erbb2ip (physical interaction). anti tag coimmunoprecipitation, kidney cell line, PMID 17100642